Reaction catalysed:
- lipid A (E. coli) + a 1,2-diacyl-sn-glycero-3-phosphoethanolamine + H(+) = lipid A hexaacyl 1-(2-aminoethyl diphosphate) (E. coli) + a 1,2-diacyl-sn-glycerol
- lipid A (E. coli) + a 1,2-diacyl-sn-glycero-3-phosphoethanolamine + H(+) = lipid A 4'-(2-aminoethyl diphosphate) (E. coli) + a 1,2-diacyl-sn-glycerol
- lipid A hexaacyl 1-(2-aminoethyl diphosphate) (E. coli) + a 1,2-diacyl-sn-glycero-3-phosphoethanolamine + H(+) = lipid A 1,4'-bis(2-aminoethyl diphosphate) (E. coli) + a 1,2-diacyl-sn-glycerol
Rhea reactions: lipid A (E. coli) + a 1,2-diacyl-sn-glycero-3-phosphoethanolamine + H(+) = lipid A hexaacyl 1-(2-aminoethyl diphosphate) (E. coli) + a 1,2-diacyl-sn-glycerol (RHEA:46896); lipid A (E. coli) + a 1,2-diacyl-sn-glycero-3-phosphoethanolamine + H(+) = lipid A 4'-(2-aminoethyl diphosphate) (E. coli) + a 1,2-diacyl-sn-glycerol (RHEA:46900); lipid A hexaacyl 1-(2-aminoethyl diphosphate) (E. coli) + a 1,2-diacyl-sn-glycero-3-phosphoethanolamine + H(+) = lipid A 1,4'-bis(2-aminoethyl diphosphate) (E. coli) + a 1,2-diacyl-sn-glycerol (RHEA:46904)

Swiss-Prot proteins (2 in 1 organisms):
- Escherichia coli: mcr1 (A0A0R6L508), mcr2 (A0A1C3NEV1)

This is EC 2.7.8.43, lipid A phosphoethanolamine transferase.
Other names: lipid A PEA transferase
Class: Transferases (EC 2.-.-.-) > Transferring phosphorus-containing groups (EC 2.7.-.-) > Transferases for other substituted phosphate groups (EC 2.7.8.-)
Comments:
- The enzyme adds one or two ethanolamine phosphate groups to lipid A giving a diphosphate, sometimes in combination with EC 2.4.2.43 giving products with 4-amino-4-deoxy-beta-L-arabinose groups at the phosphates of lipid A instead of diphosphoethanolamine groups.
- It will also act on lipid IVA and Kdo2-lipid A.
- Formerly EC 2.7.4.30.
